Organism: Bacillus pumilus SAFR-032
Source: RegPrecise 3
Regulator type: Transcription factor
Regulation mode: activator
Size: 1 genes in 1 operons
Method: comparative genomics reconstruction; positions are relative to the first gene's start codon

Regulated operons:
- citM. Site: TGAACAAAATGAACAAAA at -153 (score 4.7). Genes: citM (BPUM_0710): Mg(2+) Citrate transporter (TC 2.A.11.1.1).

Regulon: CitT regulon
Biological process: Citrate utilization
Effector: Citrate
Regulator family: CitB
Regulator locus tag: BPUM_0708
Regulog: CitT - Bacillales
